Curated chemical-gene interactions, Comparative Toxicogenomics Database
Organism: Homo sapiens

The compound results in increased expression of mRNA:
- DAGLA, DAGLB, ESRRG (PMID 31912162)
- FGF21 (PMID 27455076)

The compound results in increased phosphorylation of protein:
- MAPK1, MAPK3 (PMID 26467187)

Interactions in context:
- the compound inhibits the reaction [lipopolysaccharide, Escherichia coli O111 B4 results in increased secretion of ANGPT1 protein] (PMID 26467187)
- the compound inhibits the reaction [lipopolysaccharide, Escherichia coli O111 B4 results in increased secretion of ANGPT2 protein] (PMID 26467187)
- ESRRG protein affects the reaction [the compound results in increased expression of DAGLA mRNA] (PMID 31912162)
- GSK5182 inhibits the reaction [the compound results in increased expression of DAGLA mRNA] (PMID 31912162)
- ESRRG protein affects the reaction [the compound results in increased expression of DAGLB mRNA] (PMID 31912162)
- GSK5182 inhibits the reaction [the compound results in increased expression of DAGLB mRNA] (PMID 31912162)
- ESRRG protein affects the reaction [the compound results in increased expression of FGF21 mRNA] (PMID 27455076)
- GSK5182 inhibits the reaction [the compound results in increased expression of FGF21 mRNA] (PMID 27455076)
- the compound results in increased phosphorylation of and results in increased activity of MAPK1 protein (PMID 19477951)
- the compound results in increased phosphorylation of and results in increased activity of MAPK3 protein (PMID 19477951)
- the compound inhibits the reaction [Tretinoin results in increased expression of NPHS1 mRNA] (PMID 30184259)
- AM 251 inhibits the reaction [the compound inhibits the reaction [lipopolysaccharide, Escherichia coli O111 B4 results in increased secretion of VEGFA protein]] (PMID 26467187)
- the compound inhibits the reaction [lipopolysaccharide, Escherichia coli O111 B4 results in increased secretion of VEGFA protein] (PMID 26467187)
- AM 251 inhibits the reaction [the compound inhibits the reaction [lipopolysaccharide, Escherichia coli O111 B4 results in increased secretion of VEGFC protein]] (PMID 26467187)
- the compound inhibits the reaction [lipopolysaccharide, Escherichia coli O111 B4 results in increased secretion of VEGFC protein] (PMID 26467187)

Effects on cell and tissue processes:
- [AM 281 co-treated with the compound] affects actin cytoskeleton organization, in Brain, Cell Line, Tumor (PMID 30753211)
- the compound affects actin cytoskeleton organization, in Brain, Cell Line, Tumor (PMID 30753211)
- the compound results in decreased cell chemotaxis, in Breast, Cell Line, Tumor, Stem Cells (PMID 29552056)
- [the compound co-treated with AM 281] results in decreased cell motility, in Brain, Cell Line, Tumor (PMID 30753211)
- AM 251 inhibits the reaction [[the compound affects reactive oxygen species metabolic process] which results in increased abundance of Reactive Oxygen Species], in Lung, Macrophages, Cells, Cultured (PMID 26467187)
- the compound affects reactive oxygen species metabolic process, in Lung, Macrophages, Cells, Cultured (PMID 26467187)
- [the compound affects reactive oxygen species metabolic process] which results in increased abundance of Reactive Oxygen Species, in Lung, Macrophages, Cells, Cultured (PMID 26467187)
- the compound affects the reaction [[TNF protein affects regulation of membrane permeability] which results in increased transepithelial transport], in Lung, Epithelial Cells, Cell Line, Tumor (PMID 27641813)
- the compound inhibits the reaction [[TNF protein affects regulation of membrane permeability] which results in increased transepithelial transport], in Lung, Epithelial Cells, Cell Line, Tumor (PMID 27641813)
- the compound results in increased xenobiotic metabolic process, in Hep G2 Cells (PMID 31912162)
- [the compound results in increased xenobiotic metabolic process] which results in increased abundance of glyceryl 2-arachidonate, in Hep G2 Cells (PMID 31912162)

Compound: arachidonyl-2-chloroethylamide (MeSH C119325)
